Cdk19: innate immunity interactions
Curated in InnateDB. Organism: Mus musculus.

- Cdk19 interacts with Tal1 (physical association; Cdk19 dna). chromatin immunoprecipitation assay, hematopoietic progenitor cell, hematopoietic cell line, PMID 19346495